# MK-0359
Type: synthetic organic

Targets:
1. phosphodiesterase 4A [PDE4A] (inhibitor, inhibition; pIC50 8.8; human; PMID 17428447)
2. phosphodiesterase 4B [PDE4B] (inhibitor, inhibition; pIC50 9.3; human; PMID 17428447)
3. phosphodiesterase 4C [PDE4C] (inhibitor, inhibition; pIC50 8.0; human; PMID 17428447)
4. phosphodiesterase 4D [PDE4D] (inhibitor, inhibition; pIC50 8.9; human; PMID 17428447)